Pathway figure: Nonerythroid eukaryotic heme homeostasis
Paper: An extended network for regulation of heme homeostasis in cells. Andrea E. Gallio, et al. Proc Natl Acad Sci U S A. 2025 Sep 30;122(40). PMC12519212, F1
Possible Homo sapiens genes, matched automatically to the figure's text: ALAS1, HMBS, CPOX, UROS, FECH, PPOX, UROD

Caption: Overview of nonerythroid eukaryotic heme homeostasis. Simplified schematic of a eukaryotic cell, including key intracellular compartments involved in heme homeostasis. The cytosol (light gray), mitochondrion [red(s)], lysosomes (pink), and endoplasmic reticulum (ER, dark gray) are shown. Transmembrane transporters are shown as dark blue rectangles. Annotations refer to proteins involved in tetrapyrroles and heme trafficking where known or proposed: (i) HRG1, FLVCR2, SLC46A1, or endocytosis of circulating heme-bound proteins (e.g. hemopexin, albumin, hemoglobin); (ii) ABCG2, MRP5, FLVCR1a; (iii) ABCB10; (iv) Tmem14c; (v) FLVCR1b; (vi) GAPDH, PGRMC2, TANGO2, buffering proteins; (vii) HRG-1. Note that the list is not exhaustive and only a subset may be applicable to different tissues. Comprehensive reviews are available (27, 28). Heme biosynthesis occurs through an 8-step enzymatic pathway and is partitioned between the mitochondria and the cytosol with the mitochondrial heme biosynthesis proteins forming the heme metabolon δ-aminolevulinate synthase 1 (ALAS-1), porphobilinogen synthase (PBGS), hydroxymethylbilane synthase (HMBS), uroporphyrinogen synthase (UROS), uroporphyrinogen decarboxylase (UROD), coproporphyrinogen oxidase (CPOX), protoporphyrinogen oxidase (PPOX), protoporphyrin ferrochelatase (FECH) (29). Dedicated mitochondrial transporters translocate intermediates. Once formed, heme is exported from the mitochondria for trafficking and intracellular utilization. Nitric oxide (NO, Bottom Left) is gaining increasing recognition for its roles in heme mobilization and transfer between heme-binding partners (30). The acidic inner lysosomal environment facilitates heme storage as hemozoin. Heme oxygenase proteins (HO-1/2), primarily tethered to the ER, are responsible for heme degradation. Biliverdin and bilirubin, the linear tetrapyrrole products of heme degradation, aid the maintenance of intracellular redox balance biliverdin reductase (BVR)
